A KEGG ortholog group

## Functional classification
  KEGG Orthology (KO) > Brite Hierarchies > Protein families: signaling and cellular processes > Bacterial toxins
  Bacterial toxins > Not specified > Superantigen-like protein

This ortholog is superantigen-like protein 1.
KEGG ortholog K11042
Symbol: ssl1
